Complex: Fig4p/Vac14p complex
Organism: Saccharomyces cerevisiae S288C
Source: CYC2008 curated catalogue

Subunits:
- FIG4
- VAC14

Method: Affinity Capture-Western
References: PMID 14528018